beta-glucuronidase
Rhea reaction RHEA:17633

Enzyme classification: EC 3.2.1.31, beta-glucuronidase
Equation: a beta-D-glucuronoside + H2O = D-glucuronate + an alcohol
Participants:
- a beta-D-glucuronoside [β-D-glucosiduronate]: CHEBI:83411; formula C6H8O7R, charge -1; SMILES *O[C@@H]1O[C@H](C(=O)[O-])[C@@H](O)[C@H](O)[C@H]1O
- H2O [water]: CHEBI:15377; formula H2O, charge 0; SMILES O
- D-glucuronate [D-glucopyranuronate]: CHEBI:58720; formula C6H9O7, charge -1; SMILES O=C([O-])[C@H]1OC(O)[C@H](O)[C@@H](O)[C@@H]1O
- an alcohol [alcohol]: CHEBI:30879; formula HOR, charge 0; SMILES *O
Reaction SMILES (left to right): *O[C@@H]1O[C@H](C(=O)[O-])[C@@H](O)[C@H](O)[C@H]1O.[H]O[H]>>O=C([O-])[C@H]1OC(O)[C@H](O)[C@@H](O)[C@@H]1O.*O
Status: approved, chemically balanced.
Gene Ontology function: GO:0004566 beta-glucuronidase activity
Cross-references: EcoCyc BETA-GLUCURONID-RXN; MetaCyc BETA-GLUCURONID-RXN; KEGG R01478
General form of 4 reaction(s):
- baicalin + H2O = baicalein + D-glucuronate + H(+) (RHEA:28130)
- wogonin 7-O-beta-D-glucuronate + H2O = wogonin + D-glucuronate + H(+) (RHEA:28326)
- oroxylin A 7-O-beta-D-glucuronate + H2O = oroxylin A + D-glucuronate + H(+) (RHEA:30475)
- 4-methylumbelliferone beta-D-glucuronate + H2O = 4-methylumbelliferone + D-glucuronate (RHEA:76111)

Enzymes curated in Swiss-Prot (23 proteins, 17 organisms):
- Bacteroides fragilis (strain ATCC 25285 / DSM 2151 / CCUG 4856 / JCM 11019 / LMG 10263 / NCTC 9343 / Onslow / VPI 2553 / EN-2): lacZ_4, Beta-glucuronidase (Q5LIC7; physiological direction left-to-right; experimental; PMID:26364932)
- Clostridium perfringens (strain 13 / Type A): bglR, Beta-glucuronidase (Q8XP19; physiological direction left-to-right; experimental; PMID:26364932, PMID:32170007)
- Escherichia coli (strain K12): uidA, Beta-glucuronidase (P05804; physiological direction left-to-right; experimental; PMID:21051639, PMID:23690068, PMID:26364932, PMID:3105604, PMID:33664385)
- Formosa agariphila (strain DSM 15362 / KCTC 12365 / LMG 23005 / KMM 3901 / M-2Alg 35-1): BN863_22050, Putative beta-glucuronidase (T2KM09; by similarity); BN863_22060, Beta-glucuronidase (T2KN75; experimental; PMID:31285597); BN863_22040, Putative beta-glucuronidase (T2KNA8; by similarity); BN863_21970, Putative beta-glucuronidase (T2KPJ7; by similarity)
- Mus musculus (Mouse): Kl, Klotho (O35082; experimental; PMID:14701853); Gusb, Beta-glucuronidase (P12265)
- Neurospora crassa (strain ATCC 24698 / 74-OR23-1A / CBS 708.71 / DSM 1257 / FGSC 987): NCU00937, Beta-glucuronidase (Q7SFB0; experimental; PMID:18377882)
- Paenibacillus borealis: PBOR_13360, Beta-glucuronidase (A0A089LCJ8; experimental; PMID:35947916)
- Streptococcus agalactiae serotype V (strain ATCC BAA-611 / 2603 V/R): SAG0698, Beta-glucuronidase (Q8E0N2; physiological direction left-to-right; experimental; PMID:26364932)
- Aspergillus niger (strain ATCC MYA-4892 / CBS 513.88 / FGSC A1513): An02g11890, Beta-glucuronidase (A2QEQ6)
- Canis lupus familiaris (Dog) (Canis familiaris): GUSB, Beta-glucuronidase (O18835)
- Chlorocebus aethiops (Green monkey) (Cercopithecus aethiops): GUSB, Beta-glucuronidase (O77695)
- Felis catus (Cat) (Felis silvestris catus): GUSB, Beta-glucuronidase (O97524)
- Homo sapiens (Human): GUSB, Beta-glucuronidase (P08236; physiological direction left-to-right; curator inference; PMID:3355537); KL, Klotho (Q9UEF7; by similarity)
- Macaca fascicularis (Crab-eating macaque) (Cynomolgus monkey): KL, Klotho (Q8WP17; by similarity)
- Pongo abelii (Sumatran orangutan) (Pongo pygmaeus abelii): GUSB, Beta-glucuronidase (Q5R5N6)
- Rattus norvegicus (Rat): Gusb, Beta-glucuronidase (P06760; physiological direction left-to-right; curator inference; PMID:3355537); Kl, Klotho (Q9Z2Y9; by similarity)
- Sus scrofa (Pig): GUSB, Beta-glucuronidase (Q4FAT7)

Literature: PMID:13271452, PMID:13782588, PMID:14376216
